Bhmt (MGI:MGI:1339972)
Organism: Mus musculus
Type: Gene Ontology causal activity model

Annotated activities:
- Bhmt has betaine-homocysteine S-methyltransferase activity [direct assay: PMID 15217352]
- Bhmt acts causally upstream of or within L-methionine biosynthetic process [direct assay: PMID 15217352]